Candidate Homo sapiens genes, from OCR of the figure and alias matching: NLRC4, AIM2, NLRP3, NLRP1, CASP1, GSDMD, IL1B

Caption: Schematic representation of canonical and non-canonical inflammasome signaling pathways.Notes: The figure describes both the canonical and non-canonical signaling pathways involved in the activation of different inflammasome components including NLRP1, NLRP3, NLRC4, and AIM2. The canonical inflammasome signaling pathway causes activation of procaspase 1 into mature CASP1 that cleaves immature proIL-1β and proIL-18 into mature IL-1β and IL-18 involved in the generation of inflammatory immune response. The intracellular LPS and type-1 IFNs cause induction of non-canonical signaling in macrophages and DCs via the induction of procaspase 11 that further activates NLRP3 inflammasome by inducing a decrease in cytosolic K+ through different mechanisms described in the text. Additionally, CASP11 cleaves GSDMD into N- and C-terminal components that, upon their cytosolic accumulation, form GSDMD oligomer causing cell death, while GSDMD-NT causes pyroptosis, but it does not cause the death of adjacent cells upon its extracellular release. Detailed mechanism of inflammasome signaling pathway is mentioned elsewhere in the text.Abbreviations: DAMP, death/damage-associated molecular pattern; DCs, dendritic cells; GSDMD, gasdermin D; IFN, interferon; LPS, lipopolysaccharide; PAMP, pathogen-associated molecular pattern.
Paper: Inflammasomes: Pandora’s box for sepsis. Vijay Kumar. J Inflamm Res. 2018;11:477-502. PMC6294171, F2
Pathway figure: Canonical and non-canonical inflammasome signaling pathways.Notes: The figure describes both the canonical and non-canonical signaling pathways involved in the activation of different inflammasome components including NLRP1, NLRP3, NLRC4, and AIM2
